Type: protein
Organism: Homo sapiens

Targets:
1. [this protein] is a component of [this protein]/Dach (complex). PMID 14628042
2. [this protein] up-regulates the quantity of EZR by transcriptional regulation. PMID 16488997
3. [this protein] increases the expression of MYOG by transcriptional regulation (indirect). PMID 9826681

Regulator: SIX1
Identifier: Q15475
Protein name: Homeobox protein SIX1